mmu-miR-292a-5p
Mus musculus, miRTarBase

Content: experimentally tested microRNA to target interactions; genes are those of the organism named

Weak evidence from HITS-CLIP, PMID 19536157 (3):
Gda Wdr26 Abca6

Weak evidence from HITS-CLIP, PMID 21258322 (117):
- Zfp329 (zinc finger protein 329)
- Zfp866 (zinc finger protein 866)
- Ptpn2 (protein tyrosine phosphatase, non-receptor type 2)
- Ints6 (integrator complex subunit 6)
- Marveld3 (MARVEL (membrane-associating) domain containing 3)
- Pigh (phosphatidylinositol glycan anchor biosynthesis, class H)
- Xkr8 (XK related 8)
- Uvssa (UV stimulated scaffold protein A)
- Ftsj1 (FtsJ RNA 2'-O-methyltransferase 1)
- Xcr1 (chemokine (C motif) receptor 1)
- Rangap1 (RAN GTPase activating protein 1)
- Tprkb (Tp53rk binding protein)
- Dusp3 (dual specificity phosphatase 3 (vaccinia virus phosphatase VH1-related))
- Disp3 (dispatched RND transporter family member 3)
- Man2a2 (mannosidase 2, alpha 2)
- N4bp2l2 (NEDD4 binding protein 2-like 2)
- Plek (pleckstrin)
- Mcm5 (minichromosome maintenance complex component 5)
- Plekhh1 (pleckstrin homology, MyTH4 and FERM domain containing H1)
- Ddx19b (DEAD box helicase 19b)
- Celf5 (CUGBP, Elav-like family member 5)
- Aida (axin interactor, dorsalization associated)
- Neurl1b (neuralized E3 ubiquitin protein ligase 1B)
- Abcc9 (ATP-binding cassette, sub-family C member 9)
- Zmat3 (zinc finger matrin type 3)
- Rcan3 (regulator of calcineurin 3)
- Ppih (peptidyl prolyl isomerase H)
- Adra2b (adrenergic receptor, alpha 2b)
- Zfp830 (zinc finger protein 830)
- Rac2 (Rac family small GTPase 2)
- Idi2 (isopentenyl-diphosphate delta isomerase 2)
- Ifngr2 (interferon gamma receptor 2)
- Tmem245 (transmembrane protein 245)
- Bach2 (BTB and CNC homology, basic leucine zipper transcription factor 2)
- Mfap1a (microfibrillar-associated protein 1A)
- Tox4 (TOX high mobility group box family member 4)
- Hgh1 (HGH1 cochaparone)
- Samd8 (sterile alpha motif domain containing 8)
- Rhpn2 (rhophilin, Rho GTPase binding protein 2)
- Rnd1 (Rho family GTPase 1)
- Ctsa (cathepsin A)
- Akap11 (A kinase anchor protein 11)
- Gmeb1 (glucocorticoid modulatory element binding protein 1)
- Rasgrp1 (RAS guanyl releasing protein 1)
- Zfp345 (zinc finger protein 345)
- Stom (stomatin)
- P2ry4 (pyrimidinergic receptor P2Y, G-protein coupled, 4)
- Decr2 (2-4-dienoyl-Coenzyme A reductase 2, peroxisomal)
- Tigd3 (tigger transposable element derived 3)
- Crx (cone-rod homeobox)
- Mtrr (5-methyltetrahydrofolate-homocysteine methyltransferase reductase)
- Cyb5d2 (cytochrome b5 domain containing 2)
- Syt15 (synaptotagmin XV)
- Il1rl1 (interleukin 1 receptor-like 1)
- Xrcc2 (X-ray repair complementing 2)
- C5ar2 (complement component 5a receptor 2)
- Exosc4 (exosome component 4)
- Ripor2 (RHO family interacting cell polarization regulator 2)
- Klhl41 (kelch-like 41)
- Lrrc14b (leucine rich repeat containing 14B)
- Zfp932 (zinc finger protein 932)
- Camk4 (calcium/calmodulin-dependent protein kinase IV)
- Bloc1s3 (biogenesis of lysosomal organelles complex-1, subunit 3)
- Slc35g1 (solute carrier family 35, member G1)
- Zfp354a (zinc finger protein 354A)
- Chic1 (cysteine-rich hydrophobic domain 1)
- Glrx2 (glutaredoxin 2)
- Ric3 (RIC3 acetylcholine receptor chaperone)
- Commd8 (COMM domain containing 8)
- Rbm34 (RNA binding motif protein 34)
- Ttc23 (tetratricopeptide repeat domain 23)
- Rab27b (RAB27B, member RAS oncogene family)
- Epb42 (erythrocyte membrane protein band 4.2)
- Ddx55 (DEAD box helicase 55)
- Nip7 (NIP7, nucleolar pre-rRNA processing protein)
- Sgms2 (sphingomyelin synthase 2)
- Pbxip1 (pre B cell leukemia transcription factor interacting protein 1)
- Snx30 (sorting nexin family member 30)
- Prpf4 (pre-mRNA processing factor 4)
- Rp2 (retinitis pigmentosa 2 homolog)
- Birc5 (baculoviral IAP repeat-containing 5)
- Csf2rb (colony stimulating factor 2 receptor, beta, low-affinity (granulocyte-macrophage))
- Vamp3 (vesicle-associated membrane protein 3)
- B4galnt2 (beta-1,4-N-acetyl-galactosaminyl transferase 2)
- Sh2d4a (SH2 domain containing 4A)
- Gm11545 (predicted gene 11545)
- Plekhg1 (pleckstrin homology and RhoGEF domain containing G1)
- Inip (INTS3 and NABP interacting protein)
- 4930579G24Rik (RIKEN cDNA 4930579G24 gene)
- Zbtb2 (zinc finger and BTB domain containing 2)
- Exosc1 (exosome component 1)
- Zfp446 (zinc finger protein 446)
- Pou4f1 (POU domain, class 4, transcription factor 1)
- Tbl1xr1 (Tbl1x/y related 1)
- Urb2 (URB2 ribosome biogenesis 2 homolog (S. cerevisiae))
- Mfn1 (mitofusin 1)
- 6030458C11Rik (RIKEN cDNA 6030458C11 gene)
- Kl (klotho)
- Elf1 (E74 like ETS transcription factor 1)
- Ca8 (carbonic anhydrase 8)
- Homer2 (homer scaffolding protein 2)
- Fbxl3 (F-box and leucine-rich repeat protein 3)
- Crtc3 (CREB regulated transcription coactivator 3)
- Nkiras1 (NFKB inhibitor interacting Ras-like protein 1)
- Cdk7 (cyclin dependent kinase 7)
- Iws1 (IWS1, SUPT6 interacting protein)
- Cybrd1 (cytochrome b reductase 1)
- Cbln3 (cerebellin 3 precursor protein)
- Npy1r (neuropeptide Y receptor Y1)
- Gga2 (golgi associated, gamma adaptin ear containing, ARF binding protein 2)
- Anapc16 (anaphase promoting complex subunit 16)
- Slc23a1 (solute carrier family 23 (nucleobase transporters), member 1)
- Ube2v2 (ubiquitin-conjugating enzyme E2 variant 2)
- Tcea1 (transcription elongation factor A (SII) 1)
- Taf1a (TATA-box binding protein associated factor, RNA polymerase I, A)
- Rragd (Ras-related GTP binding D)
- Xkrx (XK related, X-linked)

Weak evidence from HITS-CLIP, PMID 23142080 (2):
Casz1 Celf2

Weak evidence from HITS-CLIP, PMID 23597149 (4):
- Cd93 (CD93 antigen)
- Cflar (CASP8 and FADD-like apoptosis regulator)
- Gjc3 (gap junction protein, gamma 3)
- Synb (syncytin b)

Weak evidence from HITS-CLIP, PMID 25083871 (30):
- Atf6 (activating transcription factor 6)
- Camk1d (calcium/calmodulin-dependent protein kinase ID)
- Cdc25c (cell division cycle 25C)
- Cts8 (cathepsin 8)
- Dcaf17 (DDB1 and CUL4 associated factor 17)
- Dcp2 (decapping mRNA 2)
- Etv6 (ets variant 6)
- Frk (fyn-related kinase)
- Gal3st3 (galactose-3-O-sulfotransferase 3)
- Gata1 (GATA binding protein 1)
- Gm5148 (predicted gene 5148)
- Hapln4 (hyaluronan and proteoglycan link protein 4)
- Hccs (holocytochrome c synthetase)
- Hhat (hedgehog acyltransferase)
- Hmgb1 (high mobility group box 1)
- Il17re (interleukin 17 receptor E)
- Kif1c (kinesin family member 1C)
- Kif3a (kinesin family member 3A)
- Larp4 (La ribonucleoprotein 4)
- Nrbp2 (nuclear receptor binding protein 2)
- Pdcd4 (programmed cell death 4)
- Psmd9 (proteasome (prosome, macropain) 26S subunit, non-ATPase, 9)
- Rplp0 (ribosomal protein lateral stalk subunit P0)
- Sprr2a1 (small proline-rich protein 2A1)
- Sprr2a2 (small proline-rich protein 2A2)
- Tnfrsf10b (tumor necrosis factor receptor superfamily, member 10b)
- Topors (topoisomerase I binding, arginine/serine-rich)
- Zbtb8b (zinc finger and BTB domain containing 8b)
- Zfp706 (zinc finger protein 706)
- Zfp941 (zinc finger protein 941)
